D-tagatose 6-phosphate degradation in Salmonella typhimurium (strain LT2 / SGSC1412 / ATCC 700720)

Class: Carbohydrate metabolism

Sub-pathway: D-glyceraldehyde 3-phosphate and glycerone phosphate from D-tagatose 6-phosphate
Step 2 of 2: D-tagatose-1,6-bisphosphate aldolase subunit GatY, gene gatY (STM3253), UniProt Q7CPQ7, EC 4.1.2.40
  D-tagatofuranose 1,6-bisphosphate = D-glyceraldehyde 3-phosphate + dihydroxyacetone phosphate [RHEA:22948]
  Cofactors: Zn(2+)
  Evidence for the pathway: by sequence model
Step 2 of 2: D-tagatose-1,6-bisphosphate aldolase subunit GatZ, gene gatZ (STM3257), UniProt Q8ZLV1
  Function: Component of the tagatose-1,6-bisphosphate aldolase GatYZ that is required for full activity and stability of the Y subunit. Could have a chaperone-like function for the proper and stable folding of GatY. When expressed alone, GatZ does not show any aldolase activity. Is involved in the catabolism of galactitol.
  Evidence for the pathway: by sequence model
